EC 2.3.1.308: tubulin N-terminal N-acetyltransferase NAT9 (BRENDA)

Mok, J.W.; Choi, K.W. Novel function of N-acetyltransferase for microtubule stability and JNK signaling in Drosophila organ development (2021), Proc. Natl. Acad. Sci. USA, 118, e2010140118 .
Organisms: Drosophila melanogaster
Substrates and products: acetyl-CoA + an N-terminal-L-methionyl-[alpha-tubulin] -> an N-terminal-Nalpha-acetyl-L-methionyl-[alpha-tubulin] + CoA; acetyl-CoA + an N-terminal-L-methionyl-[beta-tubulin] -> an N-terminal-Nalpha-acetyl-L-methionyl-[beta-tubulin] + CoA; alphabeta-tubulin dimers are not acetylated by the enzyme
Function: malfunction (enzyme loss of causes severe developmental defects in multiple tissues. Enzyme loss results in various spindle defects during mitosis in the syncytial embryo. Knockdown of enzyme causes apoptotic cell death in the wing disc); physiological function (the enzyme regulates cell signaling and microtubule stability. The enzyme is required for regulation of c-Jun N-terminal kinase signaling to promote cell survival in developing Drosophila organs)
Localisation: microtubule
Subunits: x * 55000, GST-tagged enzyme, SDS-PAGE
Cloning: expressed in Escherichia coli Rosetta(DE3) cells
Purification: Sepharose column chromatography and amylose Sepharose resin column chromatography
Names used: CG11539; microtubule-associated Nat9; Mnat9